hsa-miR-654-3p
Mus musculus, miRTarBase

Content: experimentally tested microRNA to target interactions; genes are those of the organism named

Weak evidence from HITS-CLIP聽, PMID 24038734 (1):
Ets1
